Nantradol hydrochloride (USAN)
KEGG drug D05117

## Properties
Formula: C27H35NO4. HCl
Exact mass: 473.2333
Mol weight: 474.03

## Efficacy
Analgesic

## Targets
CNR1

## Pathways of the targets
Neuroactive ligand-receptor interaction (hsa04080)
Retrograde endocannabinoid signaling (hsa04723)

## Classification
Target-based classification of drugs > G Protein-coupled receptors > Rhodopsin family > Cannabinoid > CNR1

## Comment
See Levonantradol

## Cross-references
CAS: 65511-42-4
PubChem: 47206842
LigandBox: D05117
NIKKAJI: J244.437B
